Pathway: D-alanine biosynthesis
Organism: Shewanella baltica (strain OS185)

Class: Amino-acid biosynthesis

Sub-pathway: D-alanine from L-alanine
Step 1 of 1: Alanine racemase, gene alr (Shew185_0717), UniProt A6WJ85, EC 5.1.1.1
  L-alanine = D-alanine [RHEA:20249]
  Cofactors: pyridoxal 5'-phosphate
  Evidence for the pathway: by sequence model
